Organism: Pseudomonas aeruginosa PAO1
Location: Cytoplasmic Membrane
Specific function: ATP binding, ATPase activity

Protein: probable ATP-binding component of ABC transporter (PA2912)